Relations of Homo sapiens RNA5SP202 in Comparative Toxicogenomics Database, through Pathway Commons

RNA5SP202 is affected by DDT [PMID 25014179].